Organism: Legionella pneumophila subsp. pneumophila (strain Philadelphia 1 / ATCC 33152 / DSM 7513)

Member: Anhydro-N-acetylmuramic acid kinase, gene anmK (lpg1403), UniProt Q5ZVN7, EC 2.7.1.170
  1,6-anhydro-N-acetyl-beta-muramate + ATP + H2O = N-acetyl-D-muramate 6-phosphate + ADP + H(+) [RHEA:24952]
  Evidence for the pathway: by sequence model

Pathway: peptidoglycan recycling (cell wall biogenesis) in Legionella pneumophila subsp. pneumophila (strain Philadelphia 1 / ATCC 33152 / DSM 7513).
